Organism: Homo sapiens

Regulation collected from pathway and interaction resources:
MYC (Myc proto-oncogene protein) represses transcription of [this gene product] [TransmiR; PMID 18066065, 20564213, 26180082]
NFE2L2 (Nuclear factor erythroid 2-related factor 2) inhibits (majority of sources) or activates [this gene product] [TransmiR; PMID 22581777, 25283360, 25323587]
DNMT3A (DNA (cytosine-5)-methyltransferase 3A) represses transcription of [this gene product] [TransmiR; PMID 23939044]
DNMT3B (DNA (cytosine-5)-methyltransferase 3B) represses transcription of [this gene product] [TransmiR; PMID 23939044]
FOXA2 (Hepatocyte nuclear factor 3-beta) induces transcription of [this gene product] [TransmiR; PMID 24722248]
GLI1 (Transcription activator GLI1) represses transcription of [this gene product] [TransmiR; PMID 20564213]
HDAC4 (Histone deacetylase 4) represses transcription of [this gene product] [TransmiR; PMID 27196750]
JUND (Transcription factor JunD) induces transcription of [this gene product] [TransmiR; PMID 25788572]
MITF (Microphthalmia-associated transcription factor) regulates transcription of [this gene product] [TransmiR; PMID 19056895]
NFKB1 (Nuclear factor NF-kappa-B p105 subunit) represses transcription of [this gene product] [TransmiR; PMID 20564213]
STAT3 (Signal transducer and activator of transcription 3) induces transcription of [this gene product] [TransmiR; PMID 26108174]

Target: hsa-miR-29b-1-5p
Identifier: MIMAT0004514